# (GlcNAc)1 (LFuc)1 (Asn)1
KEGG glycan G10626

Properties:
Mass: 349.3 (Asn)
Composition: (GlcNAc)1 (LFuc)1 (Asn)1

Cross-references:
CCSD
:
94
95
96
9199
9347
14330
19389
27409
37490
45738
GlyTouCan:
G86851RC
JCGGDB:
JCGG-STR008384
